EC 1.14.13.9: kynurenine 3-monooxygenase (BRENDA) (part 1 of 7)
Synonyms: Bna4, cinnabar, EC 1.14.1.2, EC 1.99.1.5, K3H, KMO, KYN-OHase, kynurenine 3-hydroxylase, kynurenine hydroxylase, kynurenine monooxygenase, L-kynurenine 3-monooxygenase, L-kynurenine,NADPH2:oxygen oxidoreductase (3-hydroxylating), L-kynurenine-3-hydroxylase, More, oxygenase, kynurenine 3-mono-
BRENDA pathways: tryptophan metabolism
KEGG pathways: Tryptophan metabolism
MetaCyc pathways: 3-hydroxy-4-methyl-anthranilate biosynthesis I; 3-hydroxy-4-methyl-anthranilate biosynthesis II; L-tryptophan degradation XI (mammalian, via kynurenine); L-tryptophan degradation to 2-amino-3-carboxymuconate semialdehyde

Protein in Homo sapiens: studied in [Saito 1993, Drysdale 2000, Alberati-Giani 1997, Giorgini 2005, Ligam 2005, Winkler 2013]; KMO (O15229) [Liddle 2017, Smith 2016, Gao 2017, Hutchinson 2017, Gonzalez Esquivel 2017, Wilson 2014, Tsuboi 2021, Mimasu 2021, Lu 2020, Lassiter 2021, Oezkilic 2020, Hughes 2022, Morita 2021]; A0A024R3S9 [Sathyasaikumar 2022, Zhang 2021]
Reaction and mechanism in Homo sapiens: L-kynurenine + NADPH + H+ + O2 = 3-hydroxy-L-kynurenine + NADP+ + H2O (the mechanism of L-Kyn catalysis by KMO is composed of reductive and oxidative half reactions. The binding of the substrate induces the reduction of FAD by NADH or by NADPH) [Oezkilic 2020]; L-kynurenine + NADPH + H+ + O2 = 3-hydroxy-L-kynurenine + NADP+ + H2O (catalytic reaction mechanism, overview) [Hughes 2022]
Natural substrates and products in Homo sapiens: L-kynurenine + NADPH + O2 -> 3-hydroxy-L-kynurenine + NADP+ + H2O (step in L-tryptophan catabolism, overview) [Giorgini 2005]; the enzyme is a very potent suppressor of toxicity of a fragment of the protein huntingtin, Htt, which causes the neurodegenerative Huntington disease by aggregation in nuclear and cytoplasmic inclusion bodies [Giorgini 2005]; L-kynurenine + NADPH + O2 -> 3-hydroxy-L-kynurenine + NADP+ + H2O (function of the enzyme may change from a role in immunosuppression at the maternal-fetal interface in early pregnancy to one associated with regulation of fetoplacental blood flow or placental metabolism in late gestation) [Ligam 2005]; L-kynurenine + NADPH + H+ + O2 -> 3-hydroxy-L-kynurenine + NADP+ + H2O (the enzyme is involved in tryptophan catabolism) [Liddle 2017]; L-kynurenine + NADPH + H+ + O2 -> 3-hydroxy-L-kynurenine + NADP+ + H2O [Sathyasaikumar 2022, Zhang 2021, Tsuboi 2021, Mimasu 2021, Lu 2020, Lassiter 2021, Oezkilic 2020, Hughes 2022, Morita 2021]
Substrates and products in Homo sapiens: L-kynurenine + NADPH + O2 -> 3-hydroxy-L-kynurenine + NADP+ + H2O [Giorgini 2005, Ligam 2005]; kynurenine + NADPH + O2 -> 3-hydroxy-kynurenine + NADP+ + H2O [Winkler 2013]; L-kynurenine + NADPH + H+ + O2 -> 3-hydroxy-L-kynurenine + NADP+ + H2O [Liddle 2017, Gao 2017, Gonzalez Esquivel 2017, Wilson 2014]; following binding of L-KYN to KMO, NADPH acts as an electron donor and reduces FAD, leading to the formation of a L-KYN-FAD-hydroperoxide intermediate. L-KYN is then oxidised, resulting in the release of 3-HK and water [Zhang 2021]; the mechanism of L-Kyn catalysis by KMO is composed of reductive and oxidative half reactions. The binding of the substrate induces the reduction of FAD by NADH or by NADPH. The initiation of FAD reduction is not unique to the substrate binding. It is also observed upon the binding of several inhibitors. The molecules that induce reduction of FAD other than the substrate are named as non-substrate effectors. Since the non-substrate effectors eliminate the hydroxyl transfer event but nonetheless initiate the formation of the FAD-hydroperoxide intermediate, they cause hydrogen peroxide formation. The triggering factor can arise from the substrate induced conformational changes in the loop above the isoalloxazine ring system [Oezkilic 2020]
Cofactors in Homo sapiens: NADPH [Giorgini 2005, Ligam 2005, Sathyasaikumar 2022, Zhang 2021, Tsuboi 2021, Mimasu 2021, Lu 2020, Lassiter 2021, Oezkilic 2020, Hughes 2022, Morita 2021]; FAD (flavoenzyme) [Liddle 2017, Smith 2016]; FAD (flavoprotein) [Hutchinson 2017, Gonzalez Esquivel 2017]; FAD [Sathyasaikumar 2022, Tsuboi 2021, Mimasu 2021, Lu 2020, Lassiter 2021, Oezkilic 2020, Hughes 2022, Morita 2021]; FAD (cofactor flavin adenine dinucleotide (FAD) binds to KMO at a 1:1 ratio) [Zhang 2021]; KMO has an FAD cofactor, utilizes either NADPH or NADH, releases NADP+ /NAD+ after flavin reduction, and has one dinucleotide-binding domain. Rossmann fold simply characterizes a secondary structure with an alternating motif of beta sheets and alpha helices, and is of importance because this domain non-covalently binds the FAD cofactor and also contains the active site of the enzyme for KMO [Hughes 2022]; NADH [Hughes 2022]
Inhibitors (-) in Homo sapiens: inhibition by various 2-amino-4-aryl-4-oxobut-2-enoic acids and esters at 10 micromolar; inhibition by various 4-aryl-2-hyroxy-4-oxobut-2-enoic acids and esters at 10 micromolar [Drysdale 2000]; Ro 61-8048 (high-affinity low molecular inhibitor) [Giorgini 2005]; 4-(3,4-dichlorophenyl)-4-oxobutanoic acid (desamino FCE 28833) [Winkler 2013]; Ro 61-8048 [Winkler 2013]; UPF 648 [Winkler 2013]; (6-chloro-1H-indazol-1-yl)acetic acid [Liddle 2017]; 2-amino-3-(6-chloro-1H-indazol-1-yl)propanoic acid [Liddle 2017]; 3-(1H-indazol-1-yl)propanoic acid [Liddle 2017]; 3-(5,6-dichloro-2-oxo-1,3-benzoxazol-3(2H)-yl)propanoic acid [Liddle 2017]; 3-(5-chloro-1,2-benzoxazol-3-yl)propanoic acid [Liddle 2017]; 3-(5-chloro-1H-indazol-1-yl)propanoic acid [Liddle 2017]; 3-(5-chloro-2-oxo-1,3-benzoxazol-3(2H)-yl)propanoic acid [Liddle 2017]; 3-(5-chloro-6-cyano-2-oxo-1,3-benzoxazol-3(2H)-yl)propanoic acid [Liddle 2017]; 3-(5-chloro-6-ethoxy-2-oxo-1,3-benzoxazol-3(2H)-yl)propanoic acid [Liddle 2017]; 3-(5-chloro-6-ethyl-2-oxo-1,3-benzoxazol-3(2H)-yl)propanoic acid [Liddle 2017]; 3-(5-chloro-6-methoxy-2-oxo-1,3-benzoxazol-3(2H)-yl)propanoic acid [Liddle 2017]; 3-(5-chloro-6-methyl-2-oxo-1,3-benzoxazol-3(2H)-yl)propanoic acid [Liddle 2017]; 3-(5-chloro-7-methyl-2-oxo-1,3-benzoxazol-3(2H)-yl)propanoic acid [Liddle 2017]; 3-(5-cyano-2-methylidene-1,3-benzoxazol-3(2H)-yl)propanoic acid [Liddle 2017]; 3-(5-methoxy-2-methylidene-1,3-benzoxazol-3(2H)-yl)propanoic acid [Liddle 2017]; 3-(6-bromo-1H-indazol-1-yl)propanoic acid [Liddle 2017]; 3-(6-chloro-1H-benzotriazol-1-yl)propanoic acid [Liddle 2017]; 3-(6-chloro-1H-indazol-1-yl)-2-hydroxypropanoic acid [Liddle 2017]; 3-(6-chloro-1H-indazol-1-yl)-2-methylpropanoic acid [Liddle 2017]; 3-(6-chloro-1H-indazol-1-yl)butanoic acid [Liddle 2017]; 3-(6-chloro-1H-indazol-1-yl)propanoic acid [Liddle 2017]; 3-(6-chloro-1H-indol-1-yl)propanoic acid [Liddle 2017]; 3-(6-chloro-3-methyl-1H-indazol-1-yl)propanoic acid [Liddle 2017]; 3-(6-chloro-3-oxo-3,4-dihydro-2H-1-benzopyran-4-yl)propanoic acid [Liddle 2017]; 3-(6-methyl-1H-indazol-1-yl)propanoic acid [Liddle 2017]; 3-[2-methylidene-5-(trifluoromethyl)-1,3-benzoxazol-3(2H)-yl]propanoic acid [Liddle 2017]; 3-[5-chloro-2-oxo-6-(propan-2-yl)-1,3-benzoxazol-3(2H)-yl]propanoic acid [Liddle 2017]; 3-[5-chloro-2-oxo-6-(trifluoromethyl)-1,3-benzoxazol-3(2H)-yl]propanoic acid [Liddle 2017]; 3-[5-chloro-2-oxo-6-[(propan-2-yl)oxy]-1,3-benzoxazol-3(2H)-yl]propanoic acid [Liddle 2017]; 3-[5-chloro-6-(cyclopropyloxy)-2-oxo-1,3-benzoxazol-3(2H)-yl]propanoic acid [Liddle 2017]
Inhibitors (-) in Homo sapiens: 4-(6-chloro-1H-indazol-1-yl)butanoic acid [Liddle 2017]; Ro 61-8048 (allosteric) [Gao 2017]; GSK065 (suitable for preclinical evaluation) [Hutchinson 2017]; GSK366 (suitable for preclinical evaluation) [Hutchinson 2017]; GSK428 [Hutchinson 2017]; GSK775 [Hutchinson 2017]; GSK891 [Hutchinson 2017]; the molecular mechanism of action of three classes of inhibitors with differentiated binding modes and kinetics is reported. Two inhibitor classes trap the catalytic flavin in a tilting conformation. This correlates with picomolar affinities, increased residence times and an absence of the peroxide production [Hutchinson 2017]; (6-chloro-5,7-dimethyl-3-oxo-2,3-dihydro-4H-1,4-benzoxazin-4-yl)acetic acid (KMO-inhibitor 1) [Zhang 2021, Tsuboi 2021]; 3,4-dimethoxy-N-[4-(3-nitrophenyl)-1,3-thiazol-2-yl]benzene-1-sulfonamide (Ro 61-8048) [Zhang 2021, Tsuboi 2021, Oezkilic 2020]; ethyl (6-chloro-5,7-dimethyl-3-oxo-2,3-dihydro-4H-1,4-benzoxazin-4-yl)acetate (KMO-inhibitor 1b, in the ligand structure, the carboxylate group of the inhibitor sits close to residues R83/Y97/N368 in the KMO active site. Several interactions between ligand and protein have been identified) [Zhang 2021]; KMO inhibitors with brain permeability would be predicted to be more efficacious for treating neurodegenerative diseases than peripheral treatment, as inhibition of KMO in the CNS leads to increased neuroprotective KYNA levels as well as decreased levels of neurotoxic metabolites. Virtual screening combined with a prodrug strategy are used to develop brain-permeable KMO inhibitors. Prodrugs are considered as one of the most promising technologies for lead compound optimisation to cross the blood-brain barrier. For KMO inhibitors, one of the main challenges to cross the blood-brain barrier is the acidic centre, which mimics the binding of the carboxyl group of L-KYN [Zhang 2021]; 1-cyclopentyl-N-(6-[4-fluoro-2-(piperidin-1-yl)phenyl]pyridazin-3-yl)methanesulfonamide [Tsuboi 2021]; 2,2,2-trifluoro-N-(6-[4-fluoro-2-(piperidin-1-yl)phenyl]pyridazin-3-yl)ethane-1-sulfonamide [Tsuboi 2021]; 2-(3,4-dichlorobenzoyl)cyclopropane-1-carboxylic acid [Tsuboi 2021]; 3,4-dimethoxy-N-[5-(3-nitrophenyl)-4-[(piperidin-1-yl)methyl]-1,3-thiazol-2-yl]benzene-1-sulfonamide (JM-6) [Tsuboi 2021]; 3-(5-chloro-6-[(1R)-1-(pyridin-2-yl)ethoxy]-1,2-benzoxazol-3-yl)propanoic acid (GSK-065) [Tsuboi 2021]; 4-methyl-N-(6-[2-(piperidin-1-yl)phenyl]pyridazin-3-yl)benzene-1-sulfonamide (permeable and strong KMO inhibitor) [Tsuboi 2021]
Inhibitors (-) in Homo sapiens: 6-[4-chloro-3-(cyclopropyloxy)phenyl]pyrimidine-4-carboxylic acid (CHDI-340246) [Tsuboi 2021]; pyridazine derivatives as KMO inhibitors, structure-activity relationship, overview [Tsuboi 2021]; N-(6-(5-fluoro-2-(piperidin-1-yl)phenyl)pyridazin-3-yl)-1-(tetrahydro-2H-pyran-4-yl)methanesulfonamide (a brain-permeable and metabolically stable kynurenine monooxygenase inhibitor. The compound exhibits high brain permeability and a long-lasting pharmacokinetics profile in monkeys. Enzyme inhibition leads to production of neuroprotective kynurenic acid in the brain) [Tsuboi 2021]; N-(6-[2-fluoro-6-(piperidin-1-yl)phenyl]pyridazin-3-yl)-4-methylbenzene-1-sulfonamide [Tsuboi 2021]; N-(6-[3-fluoro-2-(piperidin-1-yl)phenyl]pyridazin-3-yl)-4-methylbenzene-1-sulfonamide [Tsuboi 2021]; N-(6-[4-fluoro-2-(piperidin-1-yl)phenyl]pyridazin-3-yl)-1-(oxan-2-yl)methanesulfonamide [Tsuboi 2021]; N-(6-[4-fluoro-2-(piperidin-1-yl)phenyl]pyridazin-3-yl)-1-(oxan-3-yl)methanesulfonamide [Tsuboi 2021]; N-(6-[4-fluoro-2-(piperidin-1-yl)phenyl]pyridazin-3-yl)-1-(oxan-4-yl)methanesulfonamide [Tsuboi 2021]; N-(6-[4-fluoro-2-(piperidin-1-yl)phenyl]pyridazin-3-yl)-1-(oxolan-2-yl)methanesulfonamide [Tsuboi 2021]; N-(6-[4-fluoro-2-(piperidin-1-yl)phenyl]pyridazin-3-yl)-2-methoxyethane-1-sulfonamide [Tsuboi 2021]; N-(6-[4-fluoro-2-(piperidin-1-yl)phenyl]pyridazin-3-yl)-3-methoxypropane-1-sulfonamide [Tsuboi 2021]; N-(6-[4-fluoro-2-(piperidin-1-yl)phenyl]pyridazin-3-yl)-4-methylbenzene-1-sulfonamide [Tsuboi 2021]; N-(6-[4-fluoro-2-(piperidin-1-yl)phenyl]pyridazin-3-yl)butane-2-sulfonamide [Tsuboi 2021]; N-(6-[4-fluoro-2-(piperidin-1-yl)phenyl]pyridazin-3-yl)ethanesulfonamide [Tsuboi 2021]; N-(6-[4-fluoro-2-(piperidin-1-yl)phenyl]pyridazin-3-yl)propane-1-sulfonamide [Tsuboi 2021]; N-(6-[5-fluoro-2-(piperidin-1-yl)phenyl]pyridazin-3-yl)-4-methylbenzene-1-sulfonamide [Tsuboi 2021]; 2-(benzyloxy)-5-[5-(4-chloro-3-fluorophenyl)-4-methyl-1H-pyrazol-1-yl]benzoic acid [Mimasu 2021]; 3-(4-methyl-5-phenyl-1H-pyrazol-1-yl)benzoic acid [Mimasu 2021]; 3-[5-(4-chloro-3-fluorophenyl)-4-methyl-1H-pyrazol-1-yl]benzoic acid [Mimasu 2021]; 4-chloro-2-([5-chloro-2-(5-methoxy-1,3-dihydro-2H-isoindol-2-yl)-1,3-thiazole-4-carbonyl](methyl)amino)-5-fluorobenzoic acid [Mimasu 2021]; 6-[3-(4-chloro-3-fluorophenyl)pyridin-2-yl]-1-methylquinazoline-2,4(1H,3H)-dione [Mimasu 2021]; determinations of inhibition with the purified enzyme and a cell-based assay [Mimasu 2021]; enzyme structure and ligand interaction analysis using the crystal structure of hKMO (PDB ID 5X68), library screening from Zinc15 database, detailed overview [Oezkilic 2020]
Inhibitors (-) in Homo sapiens: ZINC19827377 (the inhibitor does not cause hydrogen peroxide as a harmful side product) [Oezkilic 2020]; ZINC71915355 (the inhibitor is both blood brain barrier permeable and does not cause hydrogen peroxide as a harmful side product) [Oezkilic 2020]; 2-(3,4-dichlorobenzoyl)-cyclopropane-1-carboxylic acid (UPF648, UPF648 prevents the binding of the native substrate KYN by binding closely to the FAD cofactor. In a transgenic Drosophila melanogaster model of Huntington's disease, UPF648 is shown to mitigate disease-relevant phenotypes. While UPF648 inhibits KMO, it also significantly increases the production of hydrogen peroxide by almost 20fold) [Hughes 2022]; 3,4-dichlorobenzoyl alanine (3,4-CBA or FCE 28833, a substrate analogue) [Hughes 2022]; 3,4-dimethoxy-N-[4-(3-nitrophenyl)thiazol-2-yl]benzenesulfonamide (Ro-61-8048, shows a greater potency than the previously discussed native substrate analogue 3,4-dichlorobenzoyl alanine) [Hughes 2022]; 4-amino-N-[4-(2-fluoro-5-trifluoromethyl-phenyl)-thiazol-2-yl]-benzenesulfonamide [Hughes 2022]; ianthellamide A (an octopamine derivative isolated from the Australian marine sponge Ianthella quadrangulata, selectively inhibits KMO) [Hughes 2022]; research focuses on the inhibition of key enzymes in the kynurenine pathway (KP) to shunt it towards a neuroprotective state, based on the assumption that kynurenic acid (KYNA) has neuroprotective abilities. While substrate analogues bind in the active site of KMO and inhibit activity, they also detrimentally result in the formation of cytotoxic hydrogen peroxide by uncoupling the reaction of NAD(P)H and O2 [Hughes 2022]
IC50 in Homo sapiens: 0.0000003 mM for UPF 648 (pH 7.4, 25°C) [Winkler 2013]; 0.000025 mM for 4-(3,4-dichlorophenyl)-4-oxobutanoic acid (pH 7.4, 25°C) [Winkler 2013]; 0.000035 mM for Ro 61-8048 (pH 7.4, 25°C) [Winkler 2013]; 0.0000032 mM for 3-[5-chloro-6-(cyclopropyloxy)-2-oxo-1,3-benzoxazol-3(2H)-yl]propanoic acid (pH and temperature not specified in the publication) [Liddle 2017]; 0.000005 mM for 3-(5-chloro-6-ethoxy-2-oxo-1,3-benzoxazol-3(2H)-yl)propanoic acid (pH and temperature not specified in the publication) [Liddle 2017]; 0.0000063 mM for 3-(5,6-dichloro-2-oxo-1,3-benzoxazol-3(2H)-yl)propanoic acid (pH and temperature not specified in the publication) [Liddle 2017]; 0.00001 mM for 3-(5-chloro-6-ethyl-2-oxo-1,3-benzoxazol-3(2H)-yl)propanoic acid (pH and temperature not specified in the publication) [Liddle 2017]; 0.000013 mM for 3-(5-chloro-2-oxo-1,3-benzoxazol-3(2H)-yl)propanoic acid (pH and temperature not specified in the publication) [Liddle 2017]; 0.000013 mM for 3-(5-chloro-6-methyl-2-oxo-1,3-benzoxazol-3(2H)-yl)propanoic acid (pH and temperature not specified in the publication) [Liddle 2017]; 0.000013 mM for 3-(5-chloro-6-methoxy-2-oxo-1,3-benzoxazol-3(2H)-yl)propanoic acid (pH and temperature not specified in the publication) [Liddle 2017]; 0.000025 mM for 3-(5-chloro-1,2-benzoxazol-3-yl)propanoic acid (pH and temperature not specified in the publication) [Liddle 2017]; 0.0000398 mM for 3-(6-bromo-1H-indazol-1-yl)propanoic acid (pH and temperature not specified in the publication) [Liddle 2017]; 0.0000398 mM for 3-[5-chloro-2-oxo-6-(trifluoromethyl)-1,3-benzoxazol-3(2H)-yl]propanoic acid (pH and temperature not specified in the publication) [Liddle 2017]; 0.00005 mM for 3-(6-chloro-1H-indazol-1-yl)propanoic acid (pH and temperature not specified in the publication) [Liddle 2017]; 0.000063 mM for 3-(5-chloro-7-methyl-2-oxo-1,3-benzoxazol-3(2H)-yl)propanoic acid (pH and temperature not specified in the publication) [Liddle 2017]; 0.000079 mM for 3-(6-chloro-3-oxo-3,4-dihydro-2H-1-benzopyran-4-yl)propanoic acid (pH and temperature not specified in the publication) [Liddle 2017]; 0.000079 mM for 3-[5-chloro-2-oxo-6-[(propan-2-yl)oxy]-1,3-benzoxazol-3(2H)-yl]propanoic acid (pH and temperature not specified in the publication) [Liddle 2017]; 0.0001 mM for (6-chloro-1H-indazol-1-yl)acetic acid (pH and temperature not specified in the publication) [Liddle 2017]; 0.0001 mM for 3-(5-chloro-6-cyano-2-oxo-1,3-benzoxazol-3(2H)-yl)propanoic acid (pH and temperature not specified in the publication) [Liddle 2017]
IC50 in Homo sapiens: 0.0001 mM for 3-[5-chloro-2-oxo-6-(propan-2-yl)-1,3-benzoxazol-3(2H)-yl]propanoic acid (pH and temperature not specified in the publication) [Liddle 2017]; 0.00013 mM for 3-(6-chloro-1H-indol-1-yl)propanoic acid (pH and temperature not specified in the publication) [Liddle 2017]; 0.0005 mM for 3-(6-chloro-1H-benzotriazol-1-yl)propanoic acid (pH and temperature not specified in the publication) [Liddle 2017]; 0.0006 mM for 3-(6-chloro-1H-indazol-1-yl)-2-hydroxypropanoic acid (pH and temperature not specified in the publication) [Liddle 2017]; 0.00063 mM for 3-(5-cyano-2-methylidene-1,3-benzoxazol-3(2H)-yl)propanoic acid (pH and temperature not specified in the publication) [Liddle 2017]; 0.001 mM for 3-(5-chloro-1H-indazol-1-yl)propanoic acid (pH and temperature not specified in the publication) [Liddle 2017]; 0.001 mM for 3-(5-methoxy-2-methylidene-1,3-benzoxazol-3(2H)-yl)propanoic acid (pH and temperature not specified in the publication) [Liddle 2017]; 0.002 mM for 3-(6-chloro-3-methyl-1H-indazol-1-yl)propanoic acid (pH and temperature not specified in the publication) [Liddle 2017]; 0.0025 mM for 3-(6-chloro-1H-indazol-1-yl)-2-methylpropanoic acid (pH and temperature not specified in the publication) [Liddle 2017]; 0.0025 mM for 2-amino-3-(6-chloro-1H-indazol-1-yl)propanoic acid (pH and temperature not specified in the publication) [Liddle 2017]; 0.003 mM for 4-(6-chloro-1H-indazol-1-yl)butanoic acid (pH and temperature not specified in the publication) [Liddle 2017]; 0.0032 mM for 3-(6-methyl-1H-indazol-1-yl)propanoic acid (pH and temperature not specified in the publication) [Liddle 2017]; 0.005 mM for 3-(6-chloro-1H-indazol-1-yl)butanoic acid (pH and temperature not specified in the publication) [Liddle 2017]; 0.005 mM for 3-[2-methylidene-5-(trifluoromethyl)-1,3-benzoxazol-3(2H)-yl]propanoic acid (pH and temperature not specified in the publication) [Liddle 2017]; 0.0063 mM for 3-(1H-indazol-1-yl)propanoic acid (pH and temperature not specified in the publication) [Liddle 2017]; 0.0000023 mM for GSK366 (pH 7.5, temperature not specified in the publication) [Hutchinson 2017]; 0.0000027 mM for GSK775 (pH 7.5, temperature not specified in the publication) [Hutchinson 2017]; 0.0000036 mM for GSK891 (pH 7.5, temperature not specified in the publication) [Hutchinson 2017]; 0.00001 mM for GSK428 (pH 7.5, temperature not specified in the publication) [Hutchinson 2017]; 0.0000005 mM for 6-[4-chloro-3-(cyclopropyloxy)phenyl]pyrimidine-4-carboxylic acid (pH not specified in the publication, 37°C) [Tsuboi 2021]
IC50 in Homo sapiens: 0.0000023 mM for 3-(5-chloro-6-[(1R)-1-(pyridin-2-yl)ethoxy]-1,2-benzoxazol-3-yl)propanoic acid (pH not specified in the publication, 37°C) [Tsuboi 2021]; 0.0000024 mM for 4-methyl-N-(6-[2-(piperidin-1-yl)phenyl]pyridazin-3-yl)benzene-1-sulfonamide (pH not specified in the publication, 37°C) [Tsuboi 2021]; 0.0000042 mM for N-(6-[5-fluoro-2-(piperidin-1-yl)phenyl]pyridazin-3-yl)-4-methylbenzene-1-sulfonamide (pH not specified in the publication, 37°C) [Tsuboi 2021]; 0.0000061 mM for N-(6-[2-fluoro-6-(piperidin-1-yl)phenyl]pyridazin-3-yl)-4-methylbenzene-1-sulfonamide (pH not specified in the publication, 37°C) [Tsuboi 2021]; 0.0000091 mM for N-(6-[4-fluoro-2-(piperidin-1-yl)phenyl]pyridazin-3-yl)-4-methylbenzene-1-sulfonamide (pH not specified in the publication, 37°C) [Tsuboi 2021]; 0.0000128 mM for N-(6-[4-fluoro-2-(piperidin-1-yl)phenyl]pyridazin-3-yl)-1-(oxan-4-yl)methanesulfonamide (pH not specified in the publication, 37°C) [Tsuboi 2021]; 0.0000179 mM for N-(6-[4-fluoro-2-(piperidin-1-yl)phenyl]pyridazin-3-yl)-1-(oxan-3-yl)methanesulfonamide (pH not specified in the publication, 37°C) [Tsuboi 2021]; 0.0000272 mM for N-(6-[4-fluoro-2-(piperidin-1-yl)phenyl]pyridazin-3-yl)butane-2-sulfonamide (pH not specified in the publication, 37°C) [Tsuboi 2021]; 0.0000286 mM for 1-cyclopentyl-N-(6-[4-fluoro-2-(piperidin-1-yl)phenyl]pyridazin-3-yl)methanesulfonamide (pH not specified in the publication, 37°C) [Tsuboi 2021]; 0.000034 mM for 3,4-dimethoxy-N-[4-(3-nitrophenyl)-1,3-thiazol-2-yl]benzene-1-sulfonamide (pH not specified in the publication, 37°C) [Tsuboi 2021]; 0.0000341 mM for N-(6-[4-fluoro-2-(piperidin-1-yl)phenyl]pyridazin-3-yl)-1-(oxan-2-yl)methanesulfonamide (pH not specified in the publication, 37°C) [Tsuboi 2021]; 0.0000371 mM for N-(6-[4-fluoro-2-(piperidin-1-yl)phenyl]pyridazin-3-yl)propane-1-sulfonamide (pH not specified in the publication, 37°C) [Tsuboi 2021]; 0.0000387 mM for 2,2,2-trifluoro-N-(6-[4-fluoro-2-(piperidin-1-yl)phenyl]pyridazin-3-yl)ethane-1-sulfonamide (pH not specified in the publication, 37°C) [Tsuboi 2021]; 0.000041 mM for N-(6-[4-fluoro-2-(piperidin-1-yl)phenyl]pyridazin-3-yl)-1-(oxolan-2-yl)methanesulfonamide (pH not specified in the publication, 37°C) [Tsuboi 2021]; 0.0000616 mM for N-(6-[4-fluoro-2-(piperidin-1-yl)phenyl]pyridazin-3-yl)-3-methoxypropane-1-sulfonamide (pH not specified in the publication, 37°C) [Tsuboi 2021]; 0.0000839 mM for N-(6-[4-fluoro-2-(piperidin-1-yl)phenyl]pyridazin-3-yl)-2-methoxyethane-1-sulfonamide (pH not specified in the publication, 37°C) [Tsuboi 2021]
IC50 in Homo sapiens: 0.000116 mM for N-(6-[4-fluoro-2-(piperidin-1-yl)phenyl]pyridazin-3-yl)ethanesulfonamide (pH not specified in the publication, 37°C) [Tsuboi 2021]; 0.02 mM for 3,4-dimethoxy-N-[5-(3-nitrophenyl)-4-[(piperidin-1-yl)methyl]-1,3-thiazol-2-yl]benzene-1-sulfonamide (pH not specified in the publication, 37°C) [Tsuboi 2021]; 0.02 mM for N-(6-[3-fluoro-2-(piperidin-1-yl)phenyl]pyridazin-3-yl)-4-methylbenzene-1-sulfonamide (pH not specified in the publication, 37°C) [Tsuboi 2021]; 0.00000071 mM for 3-[5-(4-chloro-3-fluorophenyl)-4-methyl-1H-pyrazol-1-yl]benzoic acid (pH 7.9, 37°C) [Mimasu 2021]; 0.0000038 mM for 2-(benzyloxy)-5-[5-(4-chloro-3-fluorophenyl)-4-methyl-1H-pyrazol-1-yl]benzoic acid (pH 7.9, 37°C) [Mimasu 2021]; 0.0000068 mM for 6-[3-(4-chloro-3-fluorophenyl)pyridin-2-yl]-1-methylquinazoline-2,4(1H,3H)-dione (pH 7.9, 37°C) [Mimasu 2021]; 0.000014 mM for 4-chloro-2-([5-chloro-2-(5-methoxy-1,3-dihydro-2H-isoindol-2-yl)-1,3-thiazole-4-carbonyl](methyl)amino)-5-fluorobenzoic acid (pH 7.9, 37°C) [Mimasu 2021]; 0.00016 mM for 3-(4-methyl-5-phenyl-1H-pyrazol-1-yl)benzoic acid (pH 7.9, 37°C) [Mimasu 2021]; 0.000019 mM for 4-amino-N-[4-(2-fluoro-5-trifluoromethyl-phenyl)-thiazol-2-yl]-benzenesulfonamide (pH and temperature not specified in the publication) [Hughes 2022]; 0.000037 mM for 3,4-dimethoxy-N-[4-(3-nitrophenyl)thiazol-2-yl]benzenesulfonamide (pH and temperature not specified in the publication) [Hughes 2022]; 0.0015 mM for ianthellamide A (pH and temperature not specified in the publication) [Hughes 2022]
KM in Homo sapiens: 0.014 mM for kynurenine (liver lysate, pH 7.4, 25°C) [Winkler 2013]; 0.0068 mM for NADPH (pH 7, 37°C, full length 6His-tagged enzyme) [Wilson 2014]; 0.0087 mM for NADPH (pH 7, 37°C, full length 12His-tagged enzyme, FLAG tag removed during affinity purification) [Wilson 2014]; 0.1486 mM for L-kynurenine (pH 7, 37°C, full length 6His-tagged enzyme) [Wilson 2014]; 0.153 mM for L-kynurenine (pH 7, 37°C, full length 12His-tagged enzyme, FLAG tag removed during affinity purification) [Wilson 2014]
Function in Homo sapiens: metabolism (the enzyme is involved in tryptophan catabolism) [Liddle 2017]; drug target (kynurenine represents a branch point of the kynurenine pathway, being converted into the neurotoxin 3-hydroxykynurenine via kynurenine monooxygenase, neuroprotectant kynurenic acid, and anthranilic acid. As a result of this branch point, kynurenine monooxygenase is an attractive drug target for several neurodegenerative and/or neuroinflammatory diseases, especially Huntington's, Alzheimer's, and Parkinson's diseases) [Smith 2016]; malfunction (human polymorphism in the C-terminal region of the enzyme results in an Arg452Cys mutation, statistically linked to bipolar disorder and schizophrenia) [Smith 2016]; metabolism (enzyme of the kynurenine pathway, which is the major catabolic route of tryptophan) [Smith 2016]; drug target (the enzyme is a potential therapeutic target for neurodegenerative and neurologic disorders) [Gao 2017]; drug target (inhibition of the enzyme shows benefit in neurodegenerative diseases such as Huntingtons and Alzheimers. It is a target for acute pancreatitis multiple organ dysfunction syndrome) [Hutchinson 2017]; metabolism (key enzyme of tryptophan metabolism) [Hutchinson 2017]; metabolism (the enzyme is involved in kynurenine pathway. It catalyzes the decisive step in production of metabolites as quinolinic acid) [Gonzalez Esquivel 2017]; drug target (the enzyme is a therapeutic target in several disease states, including Huntington's disease) [Wilson 2014]; metabolism (the enzyme is central to the kynurenine pathway of tryptophan metabolism) [Wilson 2014]; metabolism (kynurenine 3-monooxygenase (KMO) catalyzes the conversion of L-kynurenine to 3-hydroxykynurenine (3-HK) in the kynurenine pathway (KP), the major route of tryptophan degradation in eukaryotic organisms) [Sathyasaikumar 2022]; physiological function (kynurenine 3-monooxygenase (KMO) catalyzes the conversion of L-kynurenine to 3-hydroxykynurenine (3-HK) in the kynurenine pathway (KP), the major route of tryptophan degradation in eukaryotic organisms. Kynurenine 3-monooxygenase (KMO), a key player in the kynurenine pathway (KP) of tryptophan degradation, regulates the synthesis of the neuroactive metabolites 3-hydroxykynurenine (3-HK) and kynurenic acid (KYNA). KMO activity is implicated in several major brain diseases including Huntington's disease (HD) and schizophrenia in humans) [Sathyasaikumar 2022]; malfunction (kynurenine-3-monooxygenase (KMO) is an important therapeutic target for several brain disorders. Potent inhibitors of KMO within different disease models show great therapeutic potential, especially in models of neurodegenerative disease. The inhibition of KMO reduces the production of downstream toxic kynurenine pathway metabolites and shifts the flux to the formation of the neuroprotectant kynurenic acid) [Zhang 2021]
Function in Homo sapiens: metabolism (KMO is an important enzyme in the kynurenine pathway (KP), overview. The KP metabolises more than 95% of TRP. This pathway has been implicated in numerous diseases, including Huntington's disease, Alzheimer's disease, Parkinson's disease, schizophrenia, acute pancreatitis and cancer. L-kynurenine (L-KYN) can be metabolised by three different enzymes and lies at the key branchpoint of the KP. L-KYN can be metabolised to 3-hydroxy-L-kynurenine (3-HK) by KMO, or it can form kynurenic acid (KYNA), by a transamination reaction catalysed by kynurenine aminotransferase II (KATII), or alternatively it can be converted to anthranilic acid (AA) by kynureninase, which then feeds back into the 3-HK branch of the KP. Since KMO has the tightest binding affinity for L-KYN under normal conditions, the KMO branch has been considered to be the major metabolic route of the KP. KMO activity plays an essential role in maintaining a balance between the neurotoxic and neuroprotective potential of the pathway) [Zhang 2021]; malfunction (mutations at the dimeric interface abolish the enzyme activity) [Mimasu 2021]; analysis of the extended ligand-binding pocket of in meso KMO and its binding mode [Mimasu 2021]; physiological function (kynurenine 3-monooxygenase (KMO) is a mitochondrial protein involved in the eukaryotic tryptophan catabolic pathway and is linked to various diseases) [Mimasu 2021]; malfunction (neuroprotection of KMO inhibition through accumulation of kynureninic acid (KYNA) has neuroprotective effects and results in attenuation of NMDA receptor function) [Lu 2020]; metabolism (the kynurenine pathway (KP) is the principal pathway for the metabolism of tryptophan (TRY) involving the enzyme, pathway overview) [Lu 2020]; physiological function (kynurenine-3-monooxygenase (KMO) is an enzyme that relies on nicotinamide adenine dinucleotide phosphate (NADP), a key site in the kynurenine pathway (KP), which has great effects on neurological diseases, cancer, and peripheral inflammation. Enzyme controlling the chief division of the KP, which directly controls downstream product quinolinic acid (QUIN) and indirectly controls kynurenic acid (KYNA), plays an important role in many diseases, especially neurological diseases. Role of KMO in different neurological diseases, such as Huntington's disease, schizophrenia, ischemic stroke and neuropathic headache, Parkinson's disease, Alzheimer's disease, and amyotrophic lateral sclerosis, as well as in non-neurological diseases, such as acute pancreatitis and hepatocellular carcinoma, mechanisms, detailed overview) [Lu 2020]

References:
[Saito 1993] Saito, K.; Quearry, B.J.; Saito, M.; Nowak, T.S.Jr.; Markey S.P.; Heyes, M.P. Kynurenine 3-hydroxylase in brain: species activity differences and effect of gerbil cerebral ischemia (1993), Arch. Biochem. Biophys., 307, 104-109.
[Drysdale 2000] Drysdale, M.J.; Hind, S.L.; Jansen, M.; Reinhard, J.F.Jr Synthesis and SAR of 4-aryl-2-hydroxy-4-oxobut-2-enoic acids and esters and 2-amino-4-aryl-4-oxobut-2-enoic acids and esters: Potent inhibitors of kynurenine-3-hydroxylase as potential neuroprotective agents (2000), J. Med. Chem., 43, 123-127.
[Alberati-Giani 1997] Alberati-Giani, D.; Cesuura, A.M.; Broger, C.; Warren, W.D.; Rover, S.; Malherbe, P. Cloning and functional expression of human kynurenine 3-monooxygenase (1997), FEBS Lett., 410, 407-412.
[Giorgini 2005] Giorgini, F.; Guidetti, P.; Nguyen, Q.; Bennett, S.C.; Muchowski, P.J. A genomic screen in yeast implicates kynurenine 3-monooxygenase as a therapeutic target for Huntington disease (2005), Nat. Genet., 37, 526-531.
[Ligam 2005] Ligam, P.; Manuelpillai, U.; Wallace, E.M.; Walker, D. Localisation of indoleamine 2,3-dioxygenase and kynurenine hydroxylase in the human placenta and decidua: implications for role of the kynurenine pathway in pregnancy (2005), Placenta, 26, 498-504.
[Winkler 2013] Winkler, D.; Beconi, M.; Toledo-Sherman, L.M.; Prime, M.; Ebneth, A.; Dominguez, C.; Munoz-Sanjuan, I. Development of LC/MS/MS, high-throughput enzymatic and cellular assays for the characterization of compounds that inhibit kynurenine monooxygenase (KMO) (2013), J. Biomol. Screen., 18, 879-889.
[Liddle 2017] Liddle, J.; Beaufils, B.; Binnie, M.; Bouillot, A.; Denis, A.A.; Hann, M.M.; Haslam, C.P.; Holmes, D.S.; Hutchinson, J.P.; Kranz, M.; McBride, A.; Mirguet, O.; Mole, D.J.; Mowat, C.G.; Pal, S.; Rowland, P.; Trottet, L.; Uings, I.J.; Walker, A.L.; Webster, S.P. The discovery of potent and selective kynurenine 3-monooxygenase inhibitors for the treatment of acute pancreatitis (2017), Bioorg. Med. Chem. Lett., 27, 2023-2028 .
[Smith 2016] Smith, J.R.; Jamie, J.F.; Guillemin, G.J. Kynurenine-3-monooxygenase a review of structure, mechanism, and inhibitors (2016), Drug Discov. Today, 21, 315-324 .
[Gao 2017] Gao, J.; Yao, L.; Xia, T.; Liao, X.; Zhu, D.; Xiang, Y. Biochemistry and structural studies of kynurenine 3-monooxygenase reveal allosteric inhibition by Ro 61-8048 (2017), FASEB J., 32, 2036-2045.
[Hutchinson 2017] Hutchinson, J.P.; Rowland, P.; Taylor, M.R.D.; Christodoulou, E.M.; Haslam, C.; Hobbs, C.I.; Holmes, D.S.; Homes, P.; Liddle, J.; Mole, D.J.; Uings, I.; Walker, A.L.; Webster, S.P.; Mowat, C.G.; Chung, C.W. Structural and mechanistic basis of differentiated inhibitors of the acute pancreatitis target kynurenine-3-monooxygenase (2017), Nat. Commun., 8, 15827 .
[Gonzalez Esquivel 2017] Gonzalez Esquivel, D.; Ramirez-Ortega, D.; Pineda, B.; Castro, N.; Rios, C.; Perez de la Cruz, V. Kynurenine pathway metabolites and enzymes involved in redox reactions (2017), Neuropharmacology, 112, 331-345 .
[Wilson 2014] Wilson, K.; Mole, D.; Binnie, M.; Homer, N.; Zheng, X.; Yard, B.; Iredale, J.; Auer, M.; Webster, S. Bacterial expression of human kynurenine 3-monooxygenase Solubility, activity, purification (2014), Protein Expr. Purif., 95, 96-103 .
[Sathyasaikumar 2022] Sathyasaikumar, K.V.; Perez de la Cruz, V.; Pineda, B.; Vazquez Cervantes, G.I.; Ramirez Ortega, D.; Donley, D.W.; Severson, P.L.; West, B.L.; Giorgini, F.; Fox, J.H.; Schwarcz, R. Cellular localization of kynurenine 3-monooxygenase in the brain challenging the dogma (2022), Antioxidants (Basel), 11, 0000 .
[Zhang 2021] Zhang, S.; Collier, M.E.W.; Heyes, D.J.; Giorgini, F.; Scrutton, N.S. Advantages of brain penetrating inhibitors of kynurenine-3-monooxygenase for treatment of neurodegenerative diseases (2021), Arch. Biochem. Biophys., 697, 108702 .
[Tsuboi 2021] Tsuboi, K.; Kimura, H.; Nakatsuji, Y.; Kassai, M.; Deai, Y.; Isobe, Y. Discovery of N-(6-(5-fluoro-2-(piperidin-1-yl)phenyl)pyridazin-3-yl)-1-(tetrahydro-2H-pyran-4-yl)methanesulfonamide as a brain-permeable and metabolically stable kynurenine monooxygenase inhibitor (2021), Bioorg. Med. Chem. Lett., 44, 128115 .
[Mimasu 2021] Mimasu, S.; Yamagishi, H.; Kubo, S.; Kiyohara, M.; Matsuda, T.; Yahata, T.; Thomson, H.A.; Hupp, C.D.; Liu, J.; Okuda, T.; Kakefuda, K. Full-length in meso structure and mechanism of rat kynurenine 3-monooxygenase inhibition (2021), Commun. Biol., 4, 159 .
[Lu 2020] Lu, Y.; Shao, M.; Wu, T. Kynurenine-3-monooxygenase a new direction for the treatment in different diseases (2020), Food Sci. Nutr., 8, 711-719 .
[Lassiter 2021] Lassiter, R.; Merchen, T.D.; Fang, X.; Wang, Y. Protective role of kynurenine 3-monooxygenase in allograft rejection and tubular injury in kidney transplantation (2021), Front. Immunol., 12, 671025 .
[Oezkilic 2020] Oezkilic, Y.; Tuezuen, N.S. In silico methods predict new blood-brain barrier permeable structure for the inhibition of kynurenine 3-monooxygenase (2020), J. Mol. Graph. Model., 100, 107701 .
[Hughes 2022] Hughes, T.D.; Guener, O.F.; Iradukunda, E.C.; Phillips, R.S.; Bowen, J.P. The kynurenine pathway and kynurenine 3-monooxygenase inhibitors (2022), Molecules, 27, 273 .
[Morita 2021] Morita, N.; Hoshi, M.; Hara, T.; Ninomiya, S.; Enoki, T.; Yoneda, M.; Tsurumi, H.; Saito, K. Viability of diffuse large B-cell lymphoma cells is regulated by kynurenine 3-monooxygenase activity (2021), Oncol. Lett., 22, 790 .